MNXR110326: (2R,3S)-gallocatechin:NADP+ 4-oxidoreductase

Reaction: (+)-gallocatechin (MNXM114386) + NADP(+) (MNXM5) + H2O (WATER) = H(+) (MNXM1) + (2R,3S,4S)-leucodelphinidin (MNXM3639) + NADPH (MNXM738702)
Mass and charge balanced.
Compounds:
- (+)-gallocatechin (MNXM114386; chebi:31018), C15H14O7, charge 0, SMILES OC1=CC2=C(C[C@H](O)[C@@H](C3=CC(O)=C(O)C(O)=C3)O2)C(O)=C1
- NADP(+) (MNXM5; chebi:58349), C21H25N7O17P3, charge -3, SMILES NC(=O)C1=CC=C[N+]([C@@H]2O[C@H](COP(=O)([O-])OP(=O)([O-])OC[C@H]3O[C@@H](N4C=NC5=C4N=CN=C5N)[C@H](OP(=O)([O-])[O-])[C@@H]3O)[C@@H](O)[C@H]2O)=C1
- H2O (WATER; mnx:WATER), H2O, charge 0, SMILES [H]O[H]
- H(+) (MNXM1; mnx:PROTON), H, charge 1, SMILES [H+]
- (2R,3S,4S)-leucodelphinidin (MNXM3639; chebi:6417), C15H14O8, charge 0, SMILES OC1=CC2=C(C(O)=C1)[C@H](O)[C@H](O)[C@@H](C1=CC(O)=C(O)C(O)=C1)O2
- NADPH (MNXM738702; chebi:57783), C21H26N7O17P3, charge -4, SMILES NC(=O)C1=CN([C@@H]2O[C@H](COP(=O)([O-])OP(=O)([O-])OC[C@H]3O[C@@H](N4C=NC5=C4N=CN=C5N)[C@H](OP(=O)([O-])[O-])[C@@H]3O)[C@@H](O)[C@H]2O)C=CC1
EC numbers: 1.17.1.3 (leucoanthocyanidin reductase)

The same reaction in each source database:
- KEGG R06533 ((2R,3S)-gallocatechin:NADP+ 4-oxidoreductase): Leucodelphinidin + NADPH + H+ <=> (+)-Gallocatechin + NADP+ + H2O
- MetaCyc RXN-9720: (+)-gallocatechin + NADP+ + H2O <= (2R,3S,4S)-leucodelphinidin + NADPH + H+
- ModelSEED rxn04388 ((2R,3S)-catechin:NADP+ 4-oxidoreductase; (2R,3S)-gallocatechin:NADP+ 4-oxidoreductase; R06533): NADPH + H+ + Leucodelphinidin = H2O + NADP + (+)-Gallocatechin
